Type: protein
Organism: Homo sapiens

Targets:
1. [this protein] is a component of U3 snoRNP (complex). PMID 29414516
2. [this protein] is a component of U4/U6.U5 snRNP complex (complex). PMID 30765414

Regulator: SNU13
Identifier: P55769
Protein name: NHP2-like protein 1